ADP-alpha-D-mannose + H2O = alpha-D-mannose 1-phosphate + AMP + 2 H(+)
Rhea reaction RHEA:86583

Participants:
- ADP-alpha-D-mannose [ADP-alpha-D-mannose(2-)]: CHEBI:746983; formula C16H23N5O15P2, charge -2
- H2O [water]: CHEBI:15377; formula H2O, charge 0; SMILES O
- alpha-D-mannose 1-phosphate [α-D-mannose 1-phosphate(2−)]: CHEBI:58409; formula C6H11O9P, charge -2; SMILES O=P([O-])([O-])O[C@H]1O[C@H](CO)[C@@H](O)[C@H](O)[C@@H]1O
- AMP [adenosine 5'-monophosphate(2−)]: CHEBI:456215; formula C10H12N5O7P, charge -2; SMILES Nc1ncnc2c1ncn2[C@@H]1O[C@H](COP(=O)([O-])[O-])[C@@H](O)[C@H]1O
- 2 x H(+) [hydron]: CHEBI:15378; formula H, charge 1; SMILES [H+]
Status: approved, chemically balanced.
Cross-references: KEGG R02677

Enzymes curated in Swiss-Prot (1 proteins, 1 organisms):
- Arabidopsis thaliana (Mouse-ear cress): NUDT14, Nudix hydrolase 14, chloroplastic (Q9SZ63; physiological direction left-to-right; experimental; PMID:16774931)

Literature: PMID:16774931
